Cooperative signaling between gC1q and VEGF-C in lymphatic endothelial cells
“Unraveling EMILIN-1: A Multifunctional ECM Protein with Tumor-Suppressive Roles” Mechanistic Insights into Cancer Protection Through Signaling Modulation and Lymphangiogenesis Control. Samanta Muzzin, et al. Cells. 2025 Jul;14(13). PMC12249408, F3

Schematic representation of the cooperative signaling between gC1q and VEGF-C in lymphatic endothelial cells. The gC1q domain binds to integrin α9β1, while VEGF-C activates VEGFR3. In the absence of gC1q–integrin engagement (e.g., when EMILIN-1 is degraded by proteases), VEGF-C/VEGFR3 signaling alone supports lymphatic endothelial cell survival (left panel). Although gC1q by itself does not induce VEGFR3 phosphorylation, its binding to integrins enhances and prolongs downstream signaling cascades—such as AKT and ERK—when VEGF-C is present. This indicates a yet incompletely understood mechanism (grey arrows) in which integrin and VEGFR3 signaling pathways synergize to promote effective lymphangiogenic responses. Receptor interactions and signaling events are based on previously published data [32,74]. Green arrows indicate the activaction of downstream signaling. Created with BioRender.com

Possible Homo sapiens genes, matched automatically to the figure's text: VEGFC, B3GALNT1, B3GNT2, QTGAL, FLT4, EPHB2, MAPK1, MAPK3, AKT1, AKT2, AKT3
